MNXR187562: reaction in the MetaNetX namespace

Reaction: H(+) + Open-tautomer-2-hydroxyflavanones = 2-Hydroxyflavanones
Mass and charge balanced.

The same reaction in each source database:
- ModelSEED rxn47644: 2-Hydroxyflavanones = Open-tautomer-2-hydroxyflavanones
